Complex: Cav1.2 voltage-gated calcium channel complex, CACNA2D3-CACNB2 variant
Organism: Homo sapiens
Complex Portal accession: CPX-8869
Also called: Calcium channel, L type, cardiac muscle complex; Cardiac muscle dihydropyridin receptor complex; Cardiac muscle VGCC complex
Assembly: Heterotetramer

Voltage‐gated calcium channel which reacts to membrane depolarization by opening to allow Ca2+ to move down an electrochemical gradient. The L-type, high voltage-activated Cav1.2 channel is responsible for excitation-contraction (E-C) coupling of cardiac and, to some extent, smooth muscle. It relays an excitatory depolarization in the T-tubular membrane to the calcium release channel in the sarcoplasmatic membrane. More specifically, rapid depolarization-induced conformational changes of the complex stimulates calcium efflux from the sarcoplasmatic reticulum through the Ryanodine 2 complex (CPX-3156) calcium release channel, which subsequently triggers the contractile apparatus until the calcium concentration is reduced again due to re-uptake into the sarcoplasmic reticulum by the Ca2+-ATPase, ATP2A1 (O14983).

Properties: Total molecular mass of 540 kDa. The complex is comprised of two distinct portions, a heart-shaped body and a 'finger' domain extending from a density at the tip ('nose') of the body domain. The transmembrane regions of the alpha1 subunits all share the canonical voltage-gated ion channel fold, consisting of four homologous repeats, each containing six transmembrane helices (S1-S6), are interwoven in a domain-swapped manner. The four sets of S5 and S6 segments enclose the central pore domain, which is responsible for the selective Ca2+ permeation. The S1-S4 segments in each repeat constitute the voltage sensing domains that undergo conformational shifts in response to membrane potential changes, transmitting the electric signals to pore gating. Beta subunits bind via their guanylate kinase domain to the alpha1 subunit, increasing folding of the channels and protecting the channels from endoplasmic reticulum‐associated proteasomal degradation. The alpha2delta subunit produces an additional increase in current density. Calmodulin binds to the Q motif of CACNA1C and acts as a Ca2+ sensor. Ca(2+)/CaM mediates a negative feedback regulation of the channel. CaBP1 (Q9NZU7) antagonizes the action of calmodulin by binding to the same sites in the C-terminal domain of CACNA1C.

Gene Ontology: L-type voltage-gated calcium channel complex (GO:1990454); positive regulation of muscle contraction (GO:0045933); calcium ion binding (GO:0005509); voltage-gated calcium channel activity (GO:0005245); calcium ion transmembrane transport (GO:0070588)

Components:
- CACNB2 (Voltage-dependent L-type calcium channel subunit beta-2, UniProt Q08289), 1 copy
- CACNA1C (Voltage-dependent L-type calcium channel subunit alpha-1C, UniProt Q13936), 1 copy
- CACNA2D3 processed chain (Voltage-dependent calcium channel subunit alpha-2/delta-3, UniProt Q8IZS8-PRO_0000304647), 1 copy
- CACNA2D3 processed chain (Voltage-dependent calcium channel subunit alpha-2/delta-3, UniProt Q8IZS8-PRO_0000304648), 1 copy

Disease: Timothy syndrome is a multi-system disorder characterized by cardiac, hand, facial and neurodevelopmental features that include QT prolongation, webbed fingers and toes, flattened nasal bridge, low-set ears, small upper jaw, thin upper lip, and characteristic features of autism or autistic spectrum disorders. Less than 20 cases have been reported worldwide. Timothy syndrome is caused by mutations in the CACNA1C gene and is inherited as autosomal dominant trait [MONDO:0010979].
Rhea reactions: RHEA:29671
Evidence: biological system reconstruction evidence based on homology evidence used in manual assertion (ECO:0005610)
References: PMID 16299511, PMID 34072954, PMID 27481713, PMID 15111104, PMID 16382099